CblR regulon
Sulfolobus solfataricus P2, RegPrecise 3

Biological process: Cobalamin biosynthesis
Regulog: CblR - Sulfolobales
Regulator type: Transcription factor
Size: 13 genes in 4 operons
Method: comparative genomics reconstruction; positions are relative to the first gene's start codon

Regulated operons:
Operon btuF-btuC-btuD
  Site: TTTGGATAGTCTATCCAGA at -23 (score 6.5)
  btuF (SSO0485): Vitamin B12 ABC transporter, B12-binding component BtuF
  btuC (SSO0486): Vitamin B12 ABC transporter, permease component BtuC
  btuD (SSO0487): Vitamin B12 ABC transporter, ATPase component BtuD
Operon bluB
  Site: GCTGGATAGCCTATCCATA at -22 (score 6.4)
  bluB (SSO2560): Cob(II)yrinic acid a,c-diamide reductase
Operon hoxN
  Site: GATGGATAGACAATCCATA at 29 (score 6.1)
  hoxN (SSO1018): HoxN/HupN/NixA family cobalt transporter
Operon cbiC-cbiH-cbiD-cbiT-cbiL-cbiF-cbiG-cbiE
  Site: TGTGGATAGACAATCCAAT at -1 (score 5.7)
  cbiC (SSO2308): Cobalt-precorrin-8x methylmutase (EC 5.4.1.2)
  cbiH (SSO2306): Cobalt-precorrin-3b C17-methyltransferase
  cbiD (SSO2305): Cobalt-precorrin-6 synthase, anaerobic
  cbiT (SSO2303): Cobalt-precorrin-6y C15-methyltransferase [decarboxylating] (EC 2.1.1.-)
  cbiL (SSO2301): Cobalt-precorrin-2 C20-methyltransferase (EC 2.1.1.130)
  cbiF (SSO2299): Cobalt-precorrin-4 C11-methyltransferase (EC 2.1.1.133)
  cbiG (SSO2297): Cobalamin biosynthesis protein CbiG
  cbiE (SSO2296): Cobalt-precorrin-6y C5-methyltransferase (EC 2.1.1.-)
